ModelSEED biochemistry: compounds

Schizonepetoside C (cpd17752): formula C16H26O7, charge 0; SMILES C/C(COC1OC(CO)C(O)C(O)C1O)=C1/CCC(C)CC1=O; InChIKey WDPNMVOXTFKLMJ-MDZDMXLPSA-N; KEGG C17636
Schizonepetoside D (cpd17753): formula C16H26O7, charge 0; SMILES CC(COC1OC(CO)C(O)C(O)C1O)=C1CCC(C)CC1=O; InChIKey WDPNMVOXTFKLMJ-UHFFFAOYSA-N; KEGG C17637
Schizonepetoside E (cpd17754): formula C16H28O8, charge 0; SMILES CC1CCC(C(C)(O)COC2OC(CO)C(O)C(O)C2O)C(=O)C1; InChIKey IRZZAYRPVZPEKL-UHFFFAOYSA-N; KEGG C17638
Procyanidin B2 (cpd17755): formula C30H26O12, charge 0; SMILES Oc1cc(O)c2c(c1)O[C@H](c1ccc(O)c(O)c1)[C@H](O)[C@H]2c1c(O)cc(O)c2c1O[C@H](c1ccc(O)c(O)c1)[C@H](O)C2; InChIKey XFZJEEAOWLFHDH-NFJBMHMQSA-N; synonyms 2,3-cis-proanthocyanidin; Procyanidol B2; proanthocyanidin; KEGG C17639; MetaCyc CPD-1981
Procyanidin B5 (cpd17756): formula C30H26O12, charge 0; SMILES Oc1cc(O)c2c(c1)O[C@H](c1ccc(O)c(O)c1)[C@H](O)[C@H]2c1c(O)cc2c(c1O)C[C@@H](O)[C@@H](c1ccc(O)c(O)c1)O2; InChIKey GMISZFQPFDAPGI-CVJZBMGUSA-N; synonyms Procyanidol B5; KEGG C17640
Cinncassiol C3 (cpd17757): formula C20H30O7, charge 0; SMILES CC(C)[C@@]1(O)CC(=O)[C@@]2(C)C[C@]3(O)O[C@]4(C(=O)[C@@]31C)[C@H](O)[C@@H](C)CC[C@@]42O; InChIKey IJPNDQQOKFKBRG-IFOVGMLESA-N; KEGG C17641
Cinncassiol C2 (cpd17758): formula C20H28O6, charge 0; SMILES CC(C)=C1CC(=O)[C@@]2(C)C[C@]3(O)O[C@]4(C(=O)[C@]13C)[C@H](O)[C@@H](C)CC[C@@]42O; InChIKey LPXATOPNSYYPSL-IVSPXSSRSA-N; KEGG C17642
Cinncassiol C1 (cpd17759): formula C20H28O7, charge 0; SMILES C[C@@H](CO)C1=CC(=O)[C@@]2(C)C[C@]3(O)O[C@]4(C(=O)[C@]13C)[C@H](O)[C@@H](C)CC[C@@]42O; InChIKey BKRBOORGXGTRIL-QZIHVOCISA-N; KEGG C17643
Ursocholate (cpd17760): formula C24H39O5, charge -1; SMILES C[C@H](CCC(=O)[O-])[C@H]1CC[C@H]2[C@@H]3[C@@H](O)C[C@@H]4C[C@H](O)CC[C@]4(C)[C@H]3C[C@H](O)[C@]12C; InChIKey BHQCQFFYRZLCQQ-UTLSPDKDSA-M; synonyms (3alpha,5beta,7beta,12alpha)-3,7,12-trihydroxycholan-24-oate; 3alpha,7beta,12alpha-Trihydroxy-5beta-cholan-24-oic acid; 3alpha,7beta,12alpha-Trihydroxy-5beta-cholanic acid; 3alpha,7beta,12alpha-trihydroxy-5beta-cholan-24-oate; 3alpha,7beta,12alpha-trihydroxy-5beta-cholan-24-oic acid; 7-Epicholic acid; 7-epicholate; 7-epicholic acid; KEGG C17644; MetaCyc CPD-12450; ChEBI 137880; reaction: NADPH + H+ + 3alpha,12alpha-Dihydroxy-7-oxo-5beta-cholanate <=> NADP + Ursocholate (rxn21853)
Cinncassiol A (cpd17761): formula C20H30O7, charge 0; SMILES CC1=C(C(C)CO)C[C@]2(O)[C@@]3(C)CC(=O)O[C@@]4([C@H](O)[C@@H](C)CC[C@]34O)[C@]12O; InChIKey WIFHAKQJYHVTQK-TZKDRYALSA-N; KEGG C17645
12-Epideoxycholate (cpd17762): formula C24H39O4, charge -1; SMILES C[C@H](CCC(=O)[O-])[C@H]1CC[C@H]2[C@@H]3CC[C@@H]4C[C@H](O)CC[C@]4(C)[C@H]3C[C@@H](O)[C@]12C; InChIKey KXGVEGMKQFWNSR-MFSKYVBHSA-M; synonyms 12-Epideoxycholic acid; 12-epideoxycholic acid; KEGG C17646; MetaCyc CPD-24303; reaction: NADP + 12-Epideoxycholate <=> NADPH + H+ + 12-dehydrodeoxycholate (rxn60096)
Vulpecholate (cpd17765): formula C24H39O5, charge -1; SMILES C[C@H](CCC(=O)[O-])[C@H]1CC[C@H]2[C@@H]3[C@H](O)C[C@@H]4C[C@H](O)C[C@H](O)[C@]4(C)[C@H]3CC[C@]12C; InChIKey GYUVAHWOVINGNE-RMVWDZDYSA-M; synonyms 1alpha,3alpha,7alpha-Trihydroxy-5beta-cholan-24-oic acid; Vulpecholic acid; KEGG C17650
alpha-Phocaecholic acid (cpd17766): formula C24H39O6, charge -1; SMILES C[C@H](C[C@@H](O)C(=O)[O-])[C@H]1CC[C@H]2[C@@H]3[C@H](O)C[C@@H]4C[C@H](O)CC[C@]4(C)[C@H]3C[C@H](O)[C@]12C; InChIKey UJYLRDMHTJWIQW-SWSYAYITSA-M; synonyms 3alpha,7alpha,12alpha,23R-Tetrahydroxycholanic acid; KEGG C17651
Cinncassiol D1 (cpd17767): formula C20H32O5, charge 0; SMILES CC(CO)[C@@H]1C[C@H]2[C@]3(C)CC4(O)O[C@H]([C@H]5[C@@H]3CC[C@]5(C)O)[C@@]2(O)[C@]14C; InChIKey RZCWUZMNOGOMNA-UBOJSRQSSA-N; KEGG C17652
Cinncassiol D2 (cpd17768): formula C20H32O6, charge 0; SMILES CC(CO)[C@@H]1C[C@@H]2[C@@]3(O)[C@@H]4OC(O)(C[C@]2(C)[C@@]2(O)CC[C@](C)(O)[C@@H]42)[C@@]13C; InChIKey SHKTYUCWKCFSRV-CZKDAFKMSA-N; KEGG C17653
beta-Phocaecholate (cpd17769): formula C24H39O5, charge -1; SMILES C[C@H](C[C@@H](O)C(=O)[O-])[C@H]1CC[C@H]2[C@@H]3[C@H](O)C[C@@H]4C[C@H](O)CC[C@]4(C)[C@H]3CC[C@]12C; InChIKey SLDVWYDDPPFGHK-WEZRZJDESA-M; synonyms (23R)-Hydroxychenodeoxycholate; beta-Phocaecholic acid; KEGG C17654
Cinncassiol D3 (cpd17770): formula C20H32O6, charge 0; SMILES CC1[C@@H](O)C[C@@]2(O)[C@@H]1[C@H]1OC3(O)C[C@@]2(C)[C@@H]2C[C@@H](C(C)CO)[C@@]3(C)[C@]12O; InChIKey HQUSKUTUDDZKOD-SPYAUYPFSA-N; KEGG C17655
Cinncassiol D4 (cpd17771): formula C20H32O5, charge 0; SMILES CC(C)[C@@H]1C[C@@H]2[C@@]3(O)[C@@H]4OC(O)(C[C@]2(C)[C@@]2(O)C[C@H](O)[C@@H](C)[C@@H]42)[C@@]13C; InChIKey HYKMWLWHCAPOKZ-JSZONCCWSA-N; KEGG C17656
Bitocholate (cpd17772): formula C24H39O5, charge -1; SMILES C[C@H](C[C@@H](O)C(=O)[O-])[C@H]1CC[C@H]2[C@@H]3CC[C@@H]4C[C@H](O)CC[C@]4(C)[C@H]3C[C@H](O)[C@]12C; InChIKey JVQJVQQIJKFTBS-OIQRMTBLSA-M; synonyms Bitocholic acid; KEGG C17657
Cinncassiol E (cpd17774): formula C20H30O8, charge 0; SMILES CC(C)[C@]12C[C@@]3(O)[C@]4(C)C1C1(O)O[C@](O)([C@]5(O)[C@H](C)CC[C@]45O)[C@@]3(O)[C@]1(C)O2; InChIKey KFWCNRCQYZWAFT-LHJGZPAUSA-N; KEGG C17659
Isodeoxycholate (cpd17776): formula C24H39O4, charge -1; SMILES C[C@H](CCC(=O)[O-])[C@H]1CC[C@H]2[C@@H]3[C@H](O)C[C@@H]4CCCC[C@]4(C)[C@H]3C[C@H](O)[C@]12C; InChIKey ZHCAAZIHTDCFJX-QLEQUTGBSA-M; synonyms 7alpha,12alpha-Dihydroxy-5beta-cholanic acid; 7alpha,12alpha-Dihydroxycholanoic acid; Isodeoxycholic acid; KEGG C17661
Isoursodeoxycholate (cpd17777): formula C24H39O4, charge -1; SMILES C[C@H](CCC(=O)[O-])[C@H]1CC[C@H]2[C@@H]3[C@@H](O)C[C@@H]4C[C@@H](O)CC[C@]4(C)[C@H]3CC[C@]12C; InChIKey RUDATBOHQWOJDD-DNMBCGTGSA-M; synonyms (3beta,5beta,7beta)-3,7-dihydroxycholan-24-oate; 3beta,7beta-Dihydroxy-5beta-cholan-24-oic acid; 3beta,7beta-Dihydroxy-5beta-cholanoic acid; 3beta,7beta-dihydroxy-5beta-cholan-24-oate; Isoursodeoxycholic acid; KEGG C17662; ChEBI 78602; reaction: NAD + Isoursodeoxycholate <=> NADH + H+ + 3beta-hydroxy-7-oxo-5beta-cholan-24-oate (rxn51477)
Hydrocinnamyl acetate (cpd17778): formula C11H14O2, charge 0; SMILES CC(=O)OCCCc1ccccc1; InChIKey JRJGKUTZNBZHNK-UHFFFAOYSA-N; synonyms 3-Phenylpropyl acetate; KEGG C17663
Allochenodeoxycholate (cpd17779): formula C24H39O4, charge -1; SMILES C[C@H](CCC(=O)[O-])[C@H]1CC[C@H]2[C@@H]3[C@H](O)C[C@H]4C[C@H](O)CC[C@]4(C)[C@H]3CC[C@]12C; InChIKey RUDATBOHQWOJDD-IKAPKQLESA-M; synonyms 3alpha,7alpha-Dihydroxy-5alpha-cholanoic acid; Allochenodeoxycholic acid; KEGG C17664
2-Phenylpropyl acetate (cpd17780): formula C11H14O2, charge 0; SMILES CC(=O)OCC(C)c1ccccc1; InChIKey RVPTTWAAIKMYAH-UHFFFAOYSA-N; KEGG C17665
1-Phenylpropyl acetate (cpd17781): formula C11H14O2, charge 0; SMILES CCC(OC(C)=O)c1ccccc1; InChIKey KPUCACGWLYWKKD-UHFFFAOYSA-N; KEGG C17666
Avicholate (cpd17782): formula C24H39O5, charge -1; SMILES C[C@H](CCC(=O)[O-])[C@H]1[C@H](O)C[C@H]2[C@@H]3[C@H](O)C[C@@H]4C[C@H](O)CC[C@]4(C)[C@H]3CC[C@]12C; InChIKey PFMAXGIVRQIQPX-JSFQCDATSA-M; synonyms Avicholic acid; KEGG C17667
Haemulcholate (cpd17783): formula C24H39O5, charge -1; SMILES C[C@@H]([C@H]1CC[C@H]2[C@@H]3[C@H](O)C[C@@H]4C[C@H](O)CC[C@]4(C)[C@H]3CC[C@]12C)[C@@H](O)CC(=O)[O-]; InChIKey IPSHXEXQGICLQN-KLRYQPFDSA-M; synonyms 3alpha,7alpha,22-Trihydroxy-5beta-cholan-24-oic acid; Hemulcholic acid; KEGG C17668
Chryso-obtusin (cpd17784): formula C19H18O7, charge 0; SMILES COc1cc2c(c(OC)c1OC)C(=O)c1c(cc(C)c(O)c1OC)C2=O; InChIKey ZMDXTRSTKHTSCE-UHFFFAOYSA-N; KEGG C17669; MetaCyc CPD-21683
Aurantio-obtusin (cpd17785): formula C17H14O7, charge 0; SMILES COc1c(O)cc2c(c1O)C(=O)c1c(cc(C)c(O)c1OC)C2=O; InChIKey RNXZPKOEJUFJON-UHFFFAOYSA-N; KEGG C17670; MetaCyc CPD-21682
Torachrysone (cpd17787): formula C14H14O4, charge 0; SMILES COc1cc(O)c2c(O)c(C(C)=O)c(C)cc2c1; InChIKey BIJOPUWEMBBDEG-UHFFFAOYSA-N; KEGG C17672
Cassiaside B2 (cpd17789): formula C39H51O25, charge -1; SMILES COc1cc(O[C@@H]2O[C@H](CO[C@@H]3O[C@H](CO)[C@@H](O)[C@H](O[C@@H]4O[C@H](CO[C@@H]5O[C@H](CO)[C@@H](O)[C@H](O)[C@H]5O)[C@@H](O)[C@H](O)[C@H]4O)[C@H]3O)[C@@H](O)[C@H](O)[C@H]2O)c2c([O-])c3c(=O)cc(C)oc3cc2c1; InChIKey HFJDWELARBQGBQ-PFLZFKCOSA-M; KEGG C17674
Neocarthamin (cpd17790): formula C21H22O11, charge 0; SMILES O=C1C[C@@H](c2ccc(O)cc2)Oc2cc(O)c(O)c(O[C@@H]3O[C@H](CO)[C@@H](O)[C@H](O)[C@H]3O)c21; InChIKey UBFTZAGDGOMJQE-SACPXRHSSA-N; KEGG C17675
Proximadiol (cpd17791): formula C15H28O2, charge 0; SMILES CC(C)(O)[C@@H]1CC[C@@]2(C)CCC[C@@](C)(O)[C@@H]2C1; InChIKey LKKDASYGWYYFIK-QHSBEEBCSA-N; synonyms Cryptomeridiol; KEGG C17676
Magnoloside A (cpd17792): formula C29H36O15, charge 0; SMILES CC1OC(OC2C(OCCc3ccc(O)c(O)c3)OC(CO)C(O)C2OC(=O)/C=C/c2ccc(O)c(O)c2)C(O)C(O)C1O; InChIKey QLZWUGOYBODRLF-QPJJXVBHSA-N; KEGG C17678
Magnoloside B (cpd17793): formula C35H46O20, charge 0; SMILES CC1OC(OC2C(OCCc3ccc(O)c(O)c3)OC(COC3OC(CO)C(O)C(O)C3O)C(O)C2OC(=O)/C=C/c2ccc(O)c(O)c2)C(O)C(O)C1O; InChIKey MGCIVWNKCIWQHX-QPJJXVBHSA-N; KEGG C17679
Magnoloside C (cpd17794): formula C41H56O25, charge 0; SMILES CC1OC(OC2C(OCCc3ccc(O)c(O)c3)OC(COC3OC(CO)C(OC4OC(CO)C(O)C(O)C4O)C(O)C3O)C(O)C2OC(=O)/C=C/c2ccc(O)c(O)c2)C(O)C(O)C1O; InChIKey GICILYIKUQJYMI-QPJJXVBHSA-N; KEGG C17680
Neoarctin A (cpd17795): formula C42H46O12, charge 0; SMILES COc1ccc(CC2COC(=O)C2Cc2ccc(Oc3ccc(CC4C(=O)OCC4Cc4cc(OC)c(O)c(OC)c4)cc3OC)c(OC)c2)cc1OC; InChIKey UZWZHUIBKPSRGH-UHFFFAOYSA-N; KEGG C17682
Neoarctin B (cpd17796): formula C42H46O12, charge 0; SMILES COc1cc(CC2COC(=O)C2Cc2cc(OC)c(O)c(OC)c2)ccc1-c1ccc(CC2COC(=O)C2Cc2cc(OC)c(O)c(OC)c2)cc1OC; InChIKey TYEFCPJCPSRVMT-UHFFFAOYSA-N; KEGG C17683
Lappaol A (cpd17797): formula C30H32O9, charge 0; SMILES COc1cc(C[C@H]2C(=O)OC[C@@H]2Cc2cc(OC)c3c(c2)[C@H](CO)[C@@H](c2ccc(O)c(OC)c2)O3)ccc1O; InChIKey PYLYQTVVQXPBIJ-OUZJQUPYSA-N; KEGG C17684
Lappaol B (cpd17798): formula C31H34O9, charge 0; SMILES COc1cc([C@H]2Oc3c(OC)cc(C[C@H]4C(=O)OC[C@@H]4Cc4ccc(OC)c(OC)c4)cc3[C@@H]2CO)ccc1O; InChIKey KNSPNZVXPUCWMJ-WHNHDLKRSA-N; KEGG C17685
Lappaol C (cpd17799): formula C30H34O10, charge 0; SMILES COc1cc(C[C@H]2C(=O)OC[C@@H]2Cc2cc(OC)c(O)c(C(CO)C(O)c3ccc(O)c(OC)c3)c2)ccc1O; InChIKey BWOAMGHNXHLWMX-BAOMQRJLSA-N; KEGG C17686
4-HPB (cpd17802): formula C10H14O2, charge 0; SMILES CC(O)CCc1ccc(O)cc1; InChIKey SFUCGABQOMYVJW-UHFFFAOYSA-N; synonyms 4-(4-Hydroxyphenyl)-2-butanol; Betuligenol; Rhododendrol; betuligenol; KEGG C17690
Sagamicin (cpd17808): formula C20H46N5O7, charge 5; SMILES C[NH2+]C[C@@H]1CC[C@@H]([NH3+])[C@@H](O[C@H]2[C@H](O)[C@@H](O[C@H]3OC[C@](C)(O)[C@H]([NH2+]C)[C@H]3O)[C@H]([NH3+])C[C@@H]2[NH3+])O1; InChIKey DNYGXMICFMACRA-XHEDQWPISA-S; synonyms Gentamicin C2b; gentamicin C2b; KEGG C17706; MetaCyc CPD-15231; reaction: S-Adenosyl-L-methionine + Gentamicin C1a <=> S-Adenosyl-homocysteine + H+ + Sagamicin (rxn43531)
Astromicin (cpd17810): formula C17H39N5O6, charge 4; SMILES CO[C@H]1[C@@H](O)[C@H]([NH3+])[C@@H](O[C@H]2O[C@H]([C@H](C)[NH3+])CC[C@H]2[NH3+])[C@H](O)[C@@H]1N(C)C(=O)C[NH3+]; InChIKey BIDUPMYXGFNAEJ-APGVDKLISA-R; synonyms Fortimicin A; KEGG C17708
Fortimicin B (cpd17811): formula C15H36N4O5, charge 4; SMILES C[NH2+][C@H]1[C@@H](O)[C@H](O[C@H]2O[C@H]([C@H](C)[NH3+])CC[C@H]2[NH3+])[C@@H]([NH3+])[C@H](O)[C@@H]1OC; InChIKey WFMQYKIRAVMXSU-LCVFDZPESA-R; KEGG C17709
Istamycin A (cpd17812): formula C17H39N5O5, charge 4; SMILES C[NH2+]C[C@@H]1CC[C@@H]([NH3+])[C@@H](O[C@H]2[C@H](O)[C@H](N(C)C(=O)C[NH3+])[C@@H](OC)C[C@@H]2[NH3+])O1; InChIKey NEFDRWXEVITQMN-JWYRXTSNSA-R; synonyms Sannamycin A; KEGG C17710
Sannamycin B (cpd17813): formula C15H36N4O4, charge 4; SMILES C[NH2+]C[C@@H]1CC[C@@H]([NH3+])[C@@H](O[C@H]2[C@H](O)[C@H]([NH2+]C)[C@@H](OC)C[C@@H]2[NH3+])O1; InChIKey GKYYNFPFPFRFFN-LHPGNBRISA-R; synonyms Istamycin A0; KEGG C17711
dl-alpha-Tocopheryl sodium phosphate (cpd17815): formula C29H50NaO5P, charge 0; KEGG C17713
Dehydrofalcarinol (cpd17816): formula C17H22O, charge 0; SMILES C=CCCCCC/C=C\CC#CC#C[C@H](O)C=C; InChIKey JRLHSTVTOOELAF-QXPKXGMISA-N; KEGG C17716
5-Phenyl-1,3-pentadiyne (cpd17817): formula C11H8, charge 0; SMILES C#CC#CCc1ccccc1; InChIKey ZZGANZXITREHOP-UHFFFAOYSA-N; KEGG C17717